Curated chemical-gene interactions, Comparative Toxicogenomics Database
Organism: Cricetinae

The compound results in decreased expression of mRNA:
- PER1 (PMID 15978007)

Compound: Fentanyl (MeSH D005283)
